Possible Homo sapiens genes, matched automatically to the figure's text: OLFM1, COL25A1, PTS, GCK, MAP4K3, BGN, GPI, PGPEP1, PFKM, FBP1, FOLR1, FOLR2, FUBP1, RAB14, PFKL, FBXO3, TPI1, RASA1, RGS6, ABCC6, FOXC1, PAK3

Caption: Carbon source utilization in C. glutamicum. Open boxes: C. glutamicum enzymes, gray shaded boxes: enzymes from other organisms produced in C. glutamicum by heterologous expression. Abbreviations: Ara, arabinose; AraA, arabinose isomerase; AraB, ribulokinase; AraD, ribulose 5-phosphate 4-epimerase; AraE, arabinose transporter; βgal, β-galactosidase; BglA, phospho-β-glucosidase; BglF*, cellobiose specific PTS; Cel-6-P, cellobiose-6-phosphate; DHAP, dihydroxyacetonephosphate; Fba, fructose-bisphosphate aldolase; Fbp, fructose-bisphosphatase; Frc-1-,6-BP, fructose-1,6-bisphosphate; Frc-6-P, fructose-6-phosphate; Frc-1-P, fructose-1-phosphate; GalPW, galactose pathway; GAP, glyceraldehyde-3-phosphate; Glc-6-P, glucose-6-phosphate; Glc, glucose; Glk, ATP dependent glucokinase; GlpD, glycerol-3-phosphate dehydrogenase; GlpF, glycerol facilitator; GlpK, glycerol kinase; Gly-3-P, glycerol-3-phosphate; IolT, inositol transporter, also accepting glucose; LacP, lactose permease; PfkA, 6-phosphofructokinase; PfkB, 1-phosphofructokinase; PpgK, polyphosphate dependent glucokinase; PtsF, fructose specific PTS; PtsG, glucose specific PTS; PtsS, sucrose specific PTS; Rbu-5-P, ribulose-5-phosphate; ScrB, sucrose-6-phosphate hydrolase; Suc-6-P, sucrose-6-phosphate; Tpi, triosephosphate isomerase; Xlu-5-P, xylulose-5-phosphate; XylA, xylose isomerase; XylB, xylulokinase.
Paper: Metabolic engineering of Corynebacterium glutamicum aimed at alternative carbon sources and new products. Ahmed Zahoor, et al. Comput Struct Biotechnol J. 2012;3:e201210004. PMC3962153, F1
Pathway figure: Carbon source utilization in C
